Pathway figure: Interferon pathway
Paper: Activation of viral defense signaling in cancer. Maria Gonzalez-Cao, et al. Ther Adv Med Oncol. 2018;10:1758835918793105. PMC6116077, F3
Candidate Homo sapiens genes, from OCR of the figure and alias matching: IFNG, TYK2, JAK1, JAK2, STAT2, STAT1, IRF9

Caption: Interferon pathway. Type I IFN binds to the IFNAR. IFNAR activates the JAK family members JAK1 and Tyk-2, with subsequent phosphorylation of signal transducer and activator of transcription 1 (STAT1) and 2 (STAT2) proteins. These proteins form the complex called ISGF3 when they bind to IRF9 (p48). ISGF3 initiates transcription of several ISGs by binding to ISREs in their promoter regions. The receptor of type II IFN is called IFNGR and also initiates induction of JAK1 and JAK2 recruitment with STAT1 homodimers that activate genes containing a GAS.GAS, gamma-activated sequence; IFN, interferon; IFNAR, IFN-α/β receptor; ISG, interferon-stimulated gene; ISGF3, IFN-stimulated gene factor 3; ISRE, IFN-stimulated response element; JAK, Janus kinase.
